An enzyme

Reaction:
- (1) peptide-L-methionine + thioredoxin disulfide + H2O = peptide-L-methionine (S)-S-oxide + thioredoxin
- (2) L-methionine + thioredoxin disulfide + H2O = L-methionine (S)-S-oxide + thioredoxin

Reactions in KEGG:
- Peptide-L-methionine + Thioredoxin disulfide + H2O <=> Peptide-L-methionine (S)-S-oxide + Thioredoxin (R04120)
- L-Methionine + Thioredoxin disulfide + H2O <=> L-Methionine (S)-S-oxide + Thioredoxin (R07606)

Substrates:
- peptide-L-methionine; thioredoxin disulfide; H2O; L-methionine

Products:
- peptide-L-methionine (S)-S-oxide; thioredoxin; L-methionine (S)-S-oxide

Name of this enzyme: peptide-methionine (S)-S-oxide reductase
EC 1.8.4.11
Class: Oxidoreductases > Acting on a sulfur group of donors > With a disulfide as acceptor
Systematic name: peptide-L-methionine:thioredoxin-disulfide S-oxidoreductase [L-methionine (S)-S-oxide-forming]
Also called: MsrA; methionine sulfoxide reductase (ambiguous); methionine sulphoxide reductase A; methionine S-oxide reductase (ambiguous); methionine S-oxide reductase (S-form oxidizing); methionine sulfoxide reductase A; peptide methionine sulfoxide reductase

Comment:
- The reaction occurs in the reverse direction to that shown above. The enzyme exhibits high specificity for the reduction of the S-form of L-methionine S-oxide, acting faster on the residue in a peptide than on the free amino acid [9]. On the free amino acid, it can also reduce D-methionine (S)-S-oxide but more slowly [9]. The enzyme plays a role in preventing oxidative-stress damage caused by reactive oxygen species by reducing the oxidized form of methionine back to methionine and thereby reactivating peptides that had been damaged. In some species, e.g. Neisseria meningitidis, both this enzyme and EC 1.8.4.12, peptide-methionine (R)-S-oxide reductase, are found within the same protein whereas, in other species, they are separate proteins [1,4]. The reaction proceeds via a sulfenic-acid intermediate [5,10].

Orthologs:
- peptide methionine sulfoxide reductase msrA/msrB (msrAB, K12267)
- peptide-methionine (S)-S-oxide reductase (msrA, K07304): human MSRA; budding yeast MXR1; Arabidopsis MSRA5, PMSR4, PMSR2, PMSR3, PMSR1; E. coli msrA

History:
- EC 1.8.4.11 created 2006

References:
- Moskovitz J et al. Purification and characterization of methionine sulfoxide reductases from mouse and Staphylococcus aureus and their substrate stereospecificity. Biochem Biophys Res Commun 290:62-5 (2002) PMID:11779133
- Taylor AB et al. Structure of Mycobacterium tuberculosis methionine sulfoxide reductase A in complex with protein-bound methionine. J Bacteriol 185:4119-26 (2003) PMID:12837786
- Singh VK and Moskovitz J. Multiple methionine sulfoxide reductase genes in Staphylococcus aureus: expression of activity and roles in tolerance of oxidative stress. Microbiology 149:2739-47 (2003) PMID:14523107
- Boschi-Muller S et al. The enzymology and biochemistry of methionine sulfoxide reductases. Biochim Biophys Acta 1703:231-8 (2005) PMID:15680231
- Ezraty B et al. Methionine sulfoxide reductases in prokaryotes. Biochim Biophys Acta 1703:221-9 (2005) PMID:15680230
- Weissbach H et al. Methionine sulfoxide reductases: history and cellular role in protecting against oxidative damage. Biochim Biophys Acta 1703:203-12 (2005) PMID:15680228
- Kauffmann B et al. The three-dimensional structures of peptide methionine sulfoxide reductases: current knowledge and open questions. Biochim Biophys Acta 1703:249-60 (2005) PMID:15680233
- Vougier S et al. Subcellular localization of methionine sulphoxide reductase A (MsrA): evidence for mitochondrial and cytosolic isoforms in rat liver cells. Biochem J 373:531-7 (2003) PMID:12693988
- Olry A et al. Characterization of the methionine sulfoxide reductase activities of PILB, a probable virulence factor from Neisseria meningitidis. J Biol Chem 277:12016-22 (2002) PMID:11812798
- Brot N et al. Enzymatic reduction of protein-bound methionine sulfoxide. Proc Natl Acad Sci U S A 78:2155-8 (1981) PMID:7017726
